Aflatoxin biosynthesis in Geobacillus icigianus
Subsystem of Kulyashov2020 - Genome-Scale Metabolic Model for Geobacillus icigianus (BioModels BIOMD0000001091), a genome-scale metabolic model of Geobacillus icigianus. It holds 1 reaction and 1 gene.
The model assigns no subsystems; reactions are grouped by the KEGG pathway of their KEGG reaction, so a group may be only a fragment of its pathway.

1. Acetyl-CoA:carbon-dioxide ligase (ADP-forming) (ACC1), EC 6.4.1.2
   Acetyl-CoA + ATP + H2CO3 <=> ADP + H+ + Malonyl-CoA + Phosphate  (cytosol)
   Genes: KFX33665.1